Cyclic nucleotide signaling defense pathways in bacteria and mammalian cells
Escherichia coli Small Molecule Metabolism at the Host-Microbe Interface. Alexandra Gatsios, et al. Nat Chem Biol. ;17(10):1016-1026. PMC8675634, F6

a∣ In CBASS, phage infection triggers the synthesis of 3’,3’-cGAMP, which then activates phospholipase. The phospholipase degrades the bacterial membrane, leading to altruistic suicide prior to the completion of phage reproduction and thus preventing the further spread of infection. b∣ In the mammalian cGAS–STING pathway, cGAS senses the DNA of bacterial and viral invaders and synthesizes 2’,3’-cGAMP, which in turn binds and activates STING. STING activates transcription factors needed for downstream transcription of innate immune response genes. The bacterial cdNs, c-di-GMP and 3’,3’-cGAMP, also directly activate STING. Several bacterial signals bind to RECON, inhibiting its undefined oxidoreductase activity and leading to increased activation of the proinflammatory transcription factor NF-κB. CBASS, cyclic-oligonucleotide-based anti-phage signaling system; cGAMP, cyclic GMP-AMP; cGAS, cyclic GMP-AMP synthase; STING, stimulator of interferon genes; cdN, cyclic dinucletotide; RECON, reductase controlling NF-κB.

Text mining of the figure suggests these Homo sapiens genes: CGAS, MTG1, ATP8A2, NFKB1, RECQL, IRF3, STING1
